Organism: Homo sapiens
Source: DisGeNet, disease

Members (5):
AKR1C1, AKR1C2, AKR1C3, HSD17B3, LHCGR

Category: Intersex Conditions